# Prune-GSK3beta complex

Organism: Homo sapiens
Source: CORUM
Purification: affinity chromatography technology; coimmunoprecipitation
Reference: PMID 17103319

Subunits (2):
- GSK3B (glycogen synthase kinase 3 beta): Glycogen synthase kinase-3 beta
- PRUNE1 (prune exopolyphosphatase 1): Exopolyphosphatase PRUNE1

Functions: cell migration
